Pathways of amino acid metabolism
Emerging Insights into the Relationship Between Amino Acid Metabolism and Diabetic Cardiomyopathy. Yi Wen, et al. Biomolecules. 2025 Jul;15(7). PMC12292140, F1

Pathways of amino acid metabolism. Most amino acids undergo catabolic processes in the liver, primarily through deamination to form α-keto acids and ammonia (NH3/NH4+). The resulting α-keto acids are oxidized in the mitochondria for energy production, converted into glucose and fatty acids, or resynthesized into NEAAs. Ammonia is predominantly detoxified via the ornithine cycle to form urea and ultimately excreted by the kidneys. Moreover, certain amino acids can be decarboxylated to yield carbon dioxide and amines. The arrows in the figure represent either the transport of substances or the course of biochemical processes
